Steroid hormone biosynthesis (pathway)

ModelSEED model template for human. Each reaction is followed by the functional roles that bring it into a model.

3-phosphoadenylylsulfate + Estradiol <=> Adenosine 3-5-bisphosphate + H+ + Estradiol-17beta 3-sulfate (rxn00385; conditional)
NAD + Pregnenolone <=> NADH + H+ + Progesterone (rxn01586; conditional)
  requires: 3beta-hydroxy-Delta5-steroid dehydrogenase (EC 1.1.1.145)
NADH + H+ + Progesterone <=> NAD + 20alpha-Hydroxyprogesterone (rxn01582; conditional)
  requires: 20alpha-hydroxysteroid dehydrogenase (EC 1.1.1.149)
NAD + 17alpha-Estradiol <=> NADH + H+ + Estrone (rxn01688; conditional)
  requires: estradiol 17alpha-dehydrogenase (EC 1.1.1.148)
3-phosphoadenylylsulfate + Estrone <=> Adenosine 3-5-bisphosphate + H+ + Estrone 3-sulfate (rxn01690; conditional)
H2O + Estrone 3-sulfate <=> Sulfate + H+ + Estrone (rxn02798; conditional)
NADH + O2 + H+ + Estrone <=> H2O + NAD + 2-Hydroxyestrone (rxn01694; conditional)
  requires: unspecific monooxygenase (EC 1.14.14.1)
S-Adenosyl-L-methionine + 2-Hydroxyestrone <=> S-Adenosyl-homocysteine + H+ + 2-Methoxyestrone (rxn03258; conditional)
3-phosphoadenylylsulfate + 2-Methoxyestrone <=> Adenosine 3-5-bisphosphate + H+ + 2-Methoxyestrone 3-sulfate (rxn00386; conditional)
NADP + 17alpha-Estradiol <=> NADPH + H+ + Estrone (rxn01689; conditional)
  requires: estradiol 17alpha-dehydrogenase (EC 1.1.1.148)
NADPH + O2 + H+ + Estrone <=> H2O + NADP + 2-Hydroxyestrone (rxn01695; conditional)
  requires: unspecific monooxygenase (EC 1.14.14.1)
NAD + Estradiol <=> NADH + H+ + Estrone (rxn01692; conditional)
  requires: 3(or 17)beta-hydroxysteroid dehydrogenase (EC 1.1.1.51) OR estradiol 17beta-dehydrogenase (EC 1.1.1.62)
NADPH + O2 + H+ + Estrone <=> H2O + NADP + 16alpha-Hydroxyestrone (rxn01696; conditional)
  requires: unspecific monooxygenase (EC 1.14.14.1)
NAD + Estriol <=> NADH + H+ + 16alpha-Hydroxyestrone (rxn03200; conditional)
  requires: estradiol 17beta-dehydrogenase (EC 1.1.1.62)
NADP + Estriol <=> NADPH + H+ + 16alpha-Hydroxyestrone (rxn03201; conditional)
  requires: estradiol 17beta-dehydrogenase (EC 1.1.1.62)
NADP + Estradiol <=> NADPH + H+ + Estrone (rxn01693; conditional)
  requires: 3(or 17)beta-hydroxysteroid dehydrogenase (EC 1.1.1.51) OR estradiol 17beta-dehydrogenase (EC 1.1.1.62)
UDPglucuronate + Estrone <=> UDP + H+ + Estrone glucuronide (rxn01697; conditional)
NAD + Androsterone <=> NADH + H+ + Androstanedione (rxn01793; conditional)
  requires: 3(or 17)alpha-hydroxysteroid dehydrogenase (EC 1.1.1.209) OR 3alpha-hydroxysteroid dehydrogenase (A-specific) (EC 1.1.1.213) OR 3alpha-hydroxysteroid dehydrogenase (B-specific) (EC 1.1.1.50)
NADPH + H+ + Androstenedione => NADP + Androstanedione (rxn22407; gapfilling)
NAD + DHA <=> NADH + H+ + Androstenedione (rxn01337; conditional)
  requires: 3beta-hydroxy-Delta5-steroid dehydrogenase (EC 1.1.1.145)
17alpha-Hydroxyprogesterone <=> Acetaldehyde + Androstenedione (rxn01341; conditional)
17alpha-Hydroxypregnenolone <=> Acetaldehyde + DHA (rxn12159; conditional)
3-phosphoadenylylsulfate + DHA <=> Adenosine 3-5-bisphosphate + H+ + Dehydroepiandrosterone sulfate (rxn02445; conditional)
H2O + Dehydroepiandrosterone sulfate <=> Sulfate + H+ + DHA (rxn02444; conditional)
NADPH + O2 + H+ + DHA <=> H2O + NADP + 16alpha-Hydroxydehydroepiandrosterone (rxn02448; conditional)
  requires: unspecific monooxygenase (EC 1.14.14.1)
NADH + H+ + 4-Androsten-16alpha-ol-3,17-dione <=> NAD + 16alpha-Hydroxydehydroepiandrosterone (rxn03198; conditional)
  requires: 3beta-hydroxy-Delta5-steroid dehydrogenase (EC 1.1.1.145)
NADP + Androsterone <=> NADPH + H+ + Androstanedione (rxn01794; conditional)
  requires: 3(or 17)alpha-hydroxysteroid dehydrogenase (EC 1.1.1.209) OR 3alpha-hydroxysteroid dehydrogenase (A-specific) (EC 1.1.1.213) OR 3alpha-hydroxysteroid dehydrogenase (B-specific) (EC 1.1.1.50)
UDPglucuronate + Androsterone <=> UDP + H+ + Androsterone glucuronide (rxn01795; conditional)
NADH + O2 + H+ + Estradiol <=> H2O + NAD + 2-OH-Estradiol (rxn02214; conditional)
  requires: unspecific monooxygenase (EC 1.14.14.1)
S-Adenosyl-L-methionine + 2-OH-Estradiol <=> S-Adenosyl-homocysteine + H+ + 2-Methoxyestradiol-17beta (rxn03260; conditional)
3-phosphoadenylylsulfate + 2-Methoxyestradiol-17beta <=> Adenosine 3-5-bisphosphate + H+ + 2-Methoxyestradiol-17beta 3-sulfate (rxn00387; conditional)
NADPH + O2 + H+ + Estradiol <=> H2O + NADP + Estriol (rxn02215; conditional)
  requires: unspecific monooxygenase (EC 1.14.14.1)
UDPglucuronate + Estriol <=> UDP + H+ + 16-Glucuronide-estriol (rxn03202; conditional)
NADPH + O2 + H+ + Estradiol <=> H2O + NADP + 2-OH-Estradiol (rxn02216; conditional)
  requires: unspecific monooxygenase (EC 1.14.14.1)
UDPglucuronate + Estradiol <=> UDP + H+ + Estradiol-17beta 3-glucuronide (rxn02217; conditional)
NADP + 17alpha,20alpha-Dihydroxypregn-4-en-3-one <=> NADPH + H+ + 17alpha-Hydroxyprogesterone (rxn02384; conditional)
  requires: 20alpha-hydroxysteroid dehydrogenase (EC 1.1.1.149)
O2 + 2 H+ + 17alpha-Hydroxyprogesterone + Reducedferredoxin <=> H2O + 21-Deoxycortisol + Oxidizedferredoxin (rxn11982; conditional)
NAD + 17alpha-Hydroxypregnenolone <=> NADH + H+ + 17alpha-Hydroxyprogesterone (rxn02385; conditional)
  requires: 3beta-hydroxy-Delta5-steroid dehydrogenase (EC 1.1.1.145)
NADPH + H+ + Aldosterone <=> NADP + 11beta,21-Dihydroxy-3,20-oxo-5beta-pregnan-18-al (rxn02636; conditional)
NAD + 3alpha,11beta,21-Trihydroxy-20-oxo-5beta-pregnan-18-al <=> NADH + H+ + 11beta,21-Dihydroxy-3,20-oxo-5beta-pregnan-18-al (rxn03305; conditional)
  requires: 3alpha-hydroxysteroid dehydrogenase (B-specific) (EC 1.1.1.50)
NADP + 3alpha,11beta,21-Trihydroxy-20-oxo-5beta-pregnan-18-al <=> NADPH + H+ + 11beta,21-Dihydroxy-3,20-oxo-5beta-pregnan-18-al (rxn03306; conditional)
  requires: 3alpha-hydroxysteroid dehydrogenase (B-specific) (EC 1.1.1.50)
NAD + 21-Hydroxypregnenolone <=> NADH + H+ + DOC (rxn02905; conditional)
  requires: 3beta-hydroxy-Delta5-steroid dehydrogenase (EC 1.1.1.145)
O2 + 2 H+ + DOC + Reducedferredoxin <=> H2O + Corticosterone + Oxidizedferredoxin (rxn06507; conditional)
NAD + Corticosterone <=> NADH + H+ + 11-Dehydrocorticosterone (rxn02717; gapfilling)
NADP + Corticosterone <=> NADPH + H+ + 11-Dehydrocorticosterone (rxn02718; conditional)
  requires: 11beta-hydroxysteroid dehydrogenase (EC 1.1.1.146)
NAD + Etiocholan-3alpha-ol-17-one <=> NADH + H+ + 5beta-Androstane-3,17-dione (rxn03000; conditional)
  requires: 3alpha-hydroxy-5beta-androstane-17-one 3alpha-dehydrogenase (EC 1.1.1.152) OR 3alpha-hydroxysteroid dehydrogenase (B-specific) (EC 1.1.1.50)
NADP + 5beta-Androstane-3,17-dione <=> NADPH + H+ + Androstenedione (rxn14099; conditional)
NADP + Etiocholan-3alpha-ol-17-one <=> NADPH + H+ + 5beta-Androstane-3,17-dione (rxn03001; conditional)
  requires: 3alpha-hydroxysteroid dehydrogenase (B-specific) (EC 1.1.1.50)
UDPglucuronate + Etiocholan-3alpha-ol-17-one <=> UDP + H+ + Etiocholan-3alpha-ol-17-one 3-glucuronide (rxn03024; conditional)
NADPH + O2 + H+ + 17alpha-Hydroxypregnenolone <=> H2O + NADP + 17alpha,21-Dihydroxypregnenolone (rxn03196; conditional)
  requires: steroid 21-monooxygenase (EC 1.14.99.10)
O2 + 2 H+ + 17alpha,21-Dihydroxypregnenolone + Reducedferredoxin <=> H2O + 11beta,17alpha,21-Trihydroxypregnenolone + Oxidizedferredoxin (rxn12002; conditional)
NADH + H+ + Cortisol <=> NAD + 11beta,17alpha,21-Trihydroxypregnenolone (rxn02038; conditional)
  requires: 3beta-hydroxy-Delta5-steroid dehydrogenase (EC 1.1.1.145)
NAD + Cortolone <=> NADH + H+ + Urocortisone (rxn03301; conditional)
  requires: 3alpha(or 20beta)-hydroxysteroid dehydrogenase (EC 1.1.1.53)
NAD + Urocortisone <=> NADH + H+ + 4,5beta-Dihydrocortisone (rxn03299; conditional)
  requires: 3alpha-hydroxysteroid dehydrogenase (B-specific) (EC 1.1.1.50)
NADP + 4,5beta-Dihydrocortisone <=> NADPH + H+ + Cortisone (rxn02070; conditional)
NAD + Cortisol <=> NADH + H+ + Cortisone (rxn02034; conditional)
NADP + Cortisol <=> NADPH + H+ + Cortisone (rxn02035; conditional)
  requires: 11beta-hydroxysteroid dehydrogenase (EC 1.1.1.146)
NAD + Cortol <=> NADH + H+ + Urocortisol (rxn03304; conditional)
  requires: 3alpha(or 20beta)-hydroxysteroid dehydrogenase (EC 1.1.1.53)
NAD + Urocortisol <=> NADH + H+ + 5beta-Pregnane-11beta,17alpha,21-triol-3,20-dione (rxn03302; conditional)
  requires: 3alpha-hydroxysteroid dehydrogenase (B-specific) (EC 1.1.1.50)
NADP + 5beta-Pregnane-11beta,17alpha,21-triol-3,20-dione <=> NADPH + H+ + Cortisol (rxn02039; conditional)
NAD + Tetrahydrocorticosterone <=> NADH + H+ + 5beta-Pregnane-11beta,21-diol-3,20-dione (rxn03307; conditional)
  requires: 3alpha-hydroxysteroid dehydrogenase (B-specific) (EC 1.1.1.50)
NADP + Tetrahydrocorticosterone <=> NADPH + H+ + 5beta-Pregnane-11beta,21-diol-3,20-dione (rxn03308; conditional)
  requires: 3alpha-hydroxysteroid dehydrogenase (B-specific) (EC 1.1.1.50)
NADP + Tetrahydrocorticosterone <=> NADPH + H+ + 5beta-Pregnane-3alpha,21-diol-11,20-dione (rxn03310; conditional)
  requires: 11beta-hydroxysteroid dehydrogenase (EC 1.1.1.146)
NAD + 5beta-Pregnane-3alpha,21-diol-11,20-dione <=> NADH + H+ + 21-Hydroxy-5beta-pregnane-3,11,20-trione (rxn03311; conditional)
  requires: 3alpha-hydroxysteroid dehydrogenase (B-specific) (EC 1.1.1.50)
2 H+ + 11-Dehydrocorticosterone <=> 21-Hydroxy-5beta-pregnane-3,11,20-trione (rxn15895; gapfilling)
NAD + 3alpha,20alpha,21-Trihydroxy-5beta-pregnane-11-one <=> NADH + H+ + 5beta-Pregnane-3alpha,21-diol-11,20-dione (rxn03313; conditional)
  requires: 3alpha(or 20beta)-hydroxysteroid dehydrogenase (EC 1.1.1.53)
NADP + 5beta-Pregnane-3alpha,21-diol-11,20-dione <=> NADPH + H+ + 21-Hydroxy-5beta-pregnane-3,11,20-trione (rxn03312; conditional)
  requires: 3alpha-hydroxysteroid dehydrogenase (B-specific) (EC 1.1.1.50)
NAD + Diol <=> NADH + H+ + 3alpha-Hydroxy-5beta-pregnane-20-one (rxn03316; conditional)
  requires: 3alpha(or 20beta)-hydroxysteroid dehydrogenase (EC 1.1.1.53)
NAD + 3alpha-Hydroxy-5beta-pregnane-20-one <=> NADH + H+ + 5beta-Pregnane-3,20-dione (rxn03314; conditional)
  requires: 3alpha-hydroxysteroid dehydrogenase (B-specific) (EC 1.1.1.50)
NADPH + H+ + Progesterone <=> NADP + 5beta-Pregnane-3,20-dione (rxn01588; conditional)
  requires: 3-oxo-5beta-steroid 4-dehydrogenase (EC 1.3.99.6)
NADP + 3alpha-Hydroxy-5beta-pregnane-20-one <=> NADPH + H+ + 5beta-Pregnane-3,20-dione (rxn03315; conditional)
  requires: 3alpha-hydroxysteroid dehydrogenase (B-specific) (EC 1.1.1.50)
NADH + H+ + Cortodoxone <=> NAD + 17alpha,21-Dihydroxypregnenolone (rxn03317; conditional)
  requires: 3beta-hydroxy-Delta5-steroid dehydrogenase (EC 1.1.1.145)
NADPH + O2 + H+ + 20alpha-Hydroxycholesterol <=> H2O + NADP + 17alpha,20alpha-Dihydroxycholesterol (rxn03320; conditional)
O2 + 2 H+ + Cortodoxone + Reducedferredoxin <=> H2O + Cortisol + Oxidizedferredoxin (rxn06262; conditional)
NAD + 11beta-Hydroxytestosterone <=> NADH + H+ + 4-Androsten-11beta-ol-3,17-dione (rxn14007; conditional)
  requires: estradiol 17beta-dehydrogenase (EC 1.1.1.62)
NADP + 4-Androsten-11beta-ol-3,17-dione <=> NADPH + H+ + Adrenosterone (rxn03256; conditional)
  requires: 11beta-hydroxysteroid dehydrogenase (EC 1.1.1.146)
NADPH + O2 + H+ + Pregnenolone <=> H2O + NADP + 7alpha-Hydroxypregnenolone (rxn14164; conditional)
NADP + Allopregnan-20alpha-ol-3-one <=> NADPH + H+ + 5alpha-Pregnane-3,20-dione (rxn14177; conditional)
  requires: 20alpha-hydroxysteroid dehydrogenase (EC 1.1.1.149)
NADP + 5alpha-Pregnane-3,20-dione <=> NADPH + H+ + Progesterone (rxn01583; conditional)
NADPH + H+ + Progesterone <=> NADP + 20alpha-Hydroxyprogesterone (rxn01584; conditional)
  requires: 20alpha-hydroxysteroid dehydrogenase (EC 1.1.1.149)
NADP + 11beta-Hydroxytestosterone <=> NADPH + H+ + 4-Androsten-11beta-ol-3,17-dione (rxn14276; conditional)
  requires: estradiol 17beta-dehydrogenase (EC 1.1.1.62)
4-Androsten-11beta-ol-3,17-dione => Cortisol (rxn15896; gapfilling)
NADP + 5beta-Dihydrotestosterone <=> NADPH + H+ + Testosterone (rxn14291; conditional)
NADH + H+ + Testosterone <=> NAD + Androstenediol (rxn01809; conditional)
  requires: 3beta-hydroxy-Delta5-steroid dehydrogenase (EC 1.1.1.145)
NAD + Androstenediol <=> NADH + H+ + DHA (rxn02446; conditional)
  requires: 3(or 17)beta-hydroxysteroid dehydrogenase (EC 1.1.1.51)
NADPH + O2 + H+ + DHA <=> H2O + NADP + 7alpha-OH-DHEA (rxn14327; conditional)
NADPH + H+ + Allopregnan-20alpha-ol-3-one <=> NADP + Allopregnane-3alpha,20alpha-diol (rxn14375; conditional)
  requires: 3alpha-hydroxysteroid dehydrogenase (A-specific) (EC 1.1.1.213)
NADP + Allopregnane-3alpha,20alpha-diol <=> NADPH + H+ + 3-alpha-OH DHP (rxn14179; conditional)
  requires: 20alpha-hydroxysteroid dehydrogenase (EC 1.1.1.149)
NADPH + H+ + 5alpha-Pregnane-3,20-dione <=> NADP + 3-alpha-OH DHP (rxn14124; conditional)
  requires: 3alpha-hydroxysteroid dehydrogenase (A-specific) (EC 1.1.1.213)
Aldosterone <=> Aldosterone hemiacetal (rxn15879; gapfilling)
UDPglucuronate + Testosterone <=> UDP + H+ + Testosterone glucuronide (rxn01812; conditional)
NADP + Androstenediol <=> NADPH + H+ + DHA (rxn02447; conditional)
  requires: 3(or 17)beta-hydroxysteroid dehydrogenase (EC 1.1.1.51)
UDPglucuronate + 2-Methoxyestrone <=> UDP + H+ + 2-Methoxyestrone 3-glucuronide (rxn03025; conditional)
UDPglucuronate + 2-Methoxyestradiol-17beta <=> UDP + H+ + 2-Methoxy-estradiol-17beta 3-glucuronide (rxn03026; conditional)
NADPH + H+ + 4,5beta-Dihydrocortisone <=> NADP + Urocortisone (rxn03300; conditional)
  requires: 3alpha-hydroxysteroid dehydrogenase (B-specific) (EC 1.1.1.50)
NADP + Urocortisol <=> NADPH + H+ + 5beta-Pregnane-11beta,17alpha,21-triol-3,20-dione (rxn03303; conditional)
  requires: 3alpha-hydroxysteroid dehydrogenase (B-specific) (EC 1.1.1.50)
O2 + 2 H+ + Progesterone + Reducedferredoxin <=> H2O + 11beta-Hydroxyprogesterone + Oxidizedferredoxin (rxn06133; conditional)
NADPH + H+ + Androstanolone <=> NADP + Androstan-3alpha,17beta-diol (rxn14041; conditional)
  requires: 3alpha-hydroxysteroid dehydrogenase (B-specific) (EC 1.1.1.50)
NADPH + H+ + Allopregnane-21-ol-3,20-dione <=> NADP + 5-alpha-THDOC (rxn14176; conditional)
  requires: 3alpha-hydroxysteroid dehydrogenase (A-specific) (EC 1.1.1.213)
NADPH + H+ + DOC <=> NADP + Allopregnane-21-ol-3,20-dione (rxn14322; conditional)
NADPH + H+ + Testosterone => NADP + Androstanolone (rxn26973; gapfilling)